# N,N'-Diacetylhydrazine
KEGG compound C16622
Also called: Diacetylhydrazine

Properties
  Formula: C4H8N2O2
  Exact mass: 116.0586
  Mol weight: 116.12

Reactions
  Acetyl-CoA + Acetylhydrazine <=> CoA + N,N'-Diacetylhydrazine (R08250, EC 2.3.1.5)

Pathways
  Drug metabolism - other enzymes (map00983)

Cross-references
  CAS: 3148-73-0
  PubChem: 51090948
  ChEBI: 80616
  J-GLOBAL: J217.302F
